A compound

## Properties
  Formula: C19H30O
  Exact mass: 274.2297
  Mol weight: 274.44

This compound is 5alpha-Androstan-2-en-17beta-ol.
KEGG compound C15298
Also called: 17beta-Hydroxy-5alpha-androst-2-ene

## Cross-references
  PubChem: 17396295
  ChEBI: 79800
  J-GLOBAL: J109.629J
